cyp19a1a (ZFIN:ZDB-GENE-990415-43)
GO-CAM causal activity model. Organism: Danio rerio.

Annotated activities:
- cyp19a1a acts causally upstream of or within response to estradiol [PMID 19095286]
- cyp19a1a acts causally upstream of or within female germ-line sex determination [PMID 28575219]
- cyp19a1a acts causally upstream of or within female sex determination [PMID 28203731]
- cyp19a1a acts causally upstream of or within male germ-line sex determination [PMID 28575219]
- cyp19a1a acts causally upstream of or within female gonad development [PMID 27876832]
- cyp19a1a acts causally upstream of or within regulation of estrogen biosynthetic process [PMID 28575219]
- cyp19a1a acts causally upstream of or within response to xenobiotic stimulus [PMID 19095286]
- cyp19a1a acts causally upstream of or within female sex differentiation [PMID 27642754]